Organism: Corynebacterium glutamicum ATCC 13032
Source: CollecTF

Activated targets (1):
- cg1582: site TCCGCGTACAGCTCTTAAAAAGAAACA at NC_006958.1:1467826-1467852, EMSA, Multiple sequence alignment (MSA), qRT-PCR [RNA], Site directed mutagenesis, PMID 21115700

Regulon: ArgR regulon
Regulator gene: O85175, arginine repressor
